glycine cleavage

Organism: Saccharomyces cerevisiae S288C
Source: YeastPathways SGD 22.5

Reactions in order:
1. glycine + a [glycine-cleavage complex H protein] N6-[(R)-lipoyl]-L-lysine + H+ <=> CO2 + a [glycine-cleavage complex H protein] N6-aminomethyldihydrolipoyl-L-lysine (EC 1.4.4.2; GCVP-RXN)
   enzyme: glycine dehydrogenase (decarboxylating), encoded by GCV2 (YMR189W)
   follows step 3
2. a [glycine-cleavage complex H protein] N6-aminomethyldihydrolipoyl-L-lysine + a tetrahydrofolate <=> a [glycine-cleavage complex H protein] N6-dihydrolipoyl-L-lysine + a 5,10-methylenetetrahydrofolate + ammonium (EC 2.1.2.10; GCVT-RXN)
   enzyme: aminomethyltransferase, encoded by GCV1 (YDR019C)
3. a [glycine-cleavage complex H protein] N6-dihydrolipoyl-L-lysine + NAD+ <=> a [glycine-cleavage complex H protein] N6-[(R)-lipoyl]-L-lysine + NADH + H+ (EC 1.8.1.4; RXN-8629)
   enzyme: dihydrolipoamide dehydrogenase, encoded by LPD1 (YFL018C)

Genes (4): GCV2, GCV1, LPD1, GCV3

Identifier: GLYCLEAV-PWY
Synonyms: glycine cleavage system; glycine decarboxylase complex; gcv system; glycine cleavage complex
Pathway class: Glycine Degradation
